Class: protein

Ligands:
1. MMV008138 (inhibitor, inhibition; pIC50 8.1; plasmodium falciparum; PMID 25367906)
2. MMV008138 (pEC50 7.0; plasmodium falciparum w2; PMID 25367906)
3. MMV008138 (pIC50 6.6; plasmodium falciparum dd2; SYBR green assay; PMID 25754494)

Target: Plasmodium falciparum 2-C-methyl-D-erythritol 4-phosphate cytidylyltransferase
Family: Isoprenoid biosynthesis enzymes